Small HSPs play an important role in crosstalk between HSF-HSP and ROS pathways in heat stress response through transcriptomic analysis in lilies (Lilium longiflorum)
Small HSPs play an important role in crosstalk between HSF-HSP and ROS pathways in heat stress response through transcriptomic analysis in lilies (Lilium longiflorum). Yunzhuan Zhou, et al. BMC Plant Biol. 2022;22:202. PMC9017035, F8

Proposed model of the HSF-HSP pathway and ROS pathway involving in response to heat stress in lily. Heat stress induced the expression of numerous DEGs including the genes of HSF-HSP pathway and ROS pathway which responded quickly and strongly to the heat stress in the transcriptome expression profile. Moreover, these two pathways shared some common DEGs belonging to sHSPs family during heat stress response indicating that sHSPs family play an important role in regulation mechanisms of heat stress response in lily
